Data on one enzyme class from the literature (BRENDA) (part 28 of 28)
Natural substrates and products in Schizosaccharomyces pombe ATCC 24843: ATP + Tea1 -> ADP + phospho-Tea1 [Koyano 2015b]
Substrates and products in Schizosaccharomyces pombe ATCC 24843: ATP + Tea1 -> ADP + phospho-Tea1 (polarity factor Tea1, Cki3-mediated phosphorylation of protein Tea1 at five serine residues, including S502, S503, S553, S556, and S476, overview) [Koyano 2015b]
Natural substrates and products in Schizosaccharomyces pombe 972: ATP + topoisomerase II -> ADP + phosphorylated topoisomerase II [Nakazawa 2019]
Substrates and products in Schizosaccharomyces pombe 972: ATP + topoisomerase II -> ADP + phosphorylated topoisomerase II (Ser1363 and Ser1364 in topoisomerase II are targeted by Cka1/CKII kinase) [Nakazawa 2019]
Function in Haemonchus contortus: malfunction (RNAi (soaking) leads to a significantly decreased transcript abundance for both Hc-akt-1a and Hc-akt-1b, and reduced larval development in larval stages in vitro) [Di 2020]
Natural substrates and products in Saccharomyces cerevisiae BY4741-YCK1-TAP: ATP + Pah1 phosphatidate phosphatase -> ADP + phosphorylated Pah1 phosphatidate phosphatase (the enzyme regulates the activity and phosphorylation of Pah1 phosphatidate phosphatase from Saccharomyces cerevisiae. The phosphorylation of Pah1 stimulates the phosphatidate phosphatase activity and regulates subsequent phosphorylations by casein kinase II, Pho85-Pho80, Cdc28-cyclin B, protein kinase A and protein kinase C) [Hassaninasab 2019]
Substrates and products in Saccharomyces cerevisiae BY4741-YCK1-TAP: ATP + Pah1 phosphatidate phosphatase -> ADP + phosphorylated Pah1 phosphatidate phosphatase [Hassaninasab 2019]
Natural substrates and products in Mycobacterium tuberculosis variant bovis Pasteur 1172: ATP + FHA-domain containing protein GarA -> ADP + phosphorylated FHA-domain containing protein GarA [Nakedi 2018]
Substrates and products in Mycobacterium tuberculosis variant bovis Pasteur 1172: identification of novel physiological substrates of Mycobacterium bovis BCG protein kinase G (PknG) by label-free quantitative phosphoproteomics [Nakedi 2018]
Organism in unnamed organism: Avian retrovirus IC10 P10533 [Eychene 1989, Marx 1988]
Natural substrates and products in Vaccinia virus WR: ATP + a protein -> ADP + a phosphoprotein (the enzyme is essential for viral replication) [Traktman 1989]
Cloning in Streptomyces: granaticolor [Vomastek 1998]
Natural substrates and products in Streptococcus pneumoniae CP1015: the eukaryotic-type serine/threonine protein kinase StkP is a global regulator of gene expression in Streptococcus pneumoniae, and is important for the resistance of the organism to various stress conditions, StkP positively controls the transcription of a set of genes encoding functions involved in cell wall metabolism, pyrimidine biosynthesis, DNA repair, iron uptake, and oxidative stress response, overview [Saskova 2007]
Substrates and products in Bacillus anthracis 7702: ATP + myelin basic protein -> ADP + phosphorylated myelin basic protein [Shakir 2010]

Enzyme: EC 2.7.11.1: non-specific serine/threonine protein kinase.
Protein in Schizosaccharomyces pombe ATCC 24843: cki3 (O74135) [Koyano 2015b]
Protein in Schizosaccharomyces pombe 972: cka1 (P40231) [Nakazawa 2019]
Protein in Haemonchus contortus: A0A3Q8RQI8 [Di 2020]
Names used in Haemonchus contortus: Hc-akt-1 [Di 2020]
Protein in Saccharomyces cerevisiae BY4741-YCK1-TAP: studied in [Hassaninasab 2019]
Protein in Mycobacterium tuberculosis variant bovis Pasteur 1172: studied in [Nakedi 2018]
Names used in unnamed organism: serine/threonine-protein kinase transforming protein Rmil Avian retrovirus IC10 [Eychene 1989, Marx 1988]
Protein in Rous-associated virus: type 1 P27966 [Felder 1991]
Names used in Rous-associated virus: serine/threonine-protein kinase transforming protein Rmil type 1 [Felder 1991]
Protein in Phaseolus vulgaris: P15792 [Lawton 1989]
Names used in Phaseolus vulgaris: protein kinase PVPK-1 [Lawton 1989]
Protein in Vaccinia virus WR: OPG187 (P16913) [Howard 1989, Smith 1991, Traktman 1989]
Protein in Variola virus: OPG187 (P33800) [Shchelkunov 1993]
Names used in Variola virus: 30 kDa protein kinase homolog [Shchelkunov 1993]
Protein in Streptomyces: granaticolor O54228; granaticolor O54229 [Vomastek 1998]
Protein in Streptococcus pneumoniae CP1015: gene stkP [Saskova 2007]
Protein in Bacillus anthracis 7702: studied in [Shakir 2010]
Protein in Rattus norvegicus Sprague-Dawley: studied in [Sahu 2013]
Protein in Serratia marcescens FS14: A0A1S4NYE5 [Li 2018]
Protein in Haemonchus contortus Haecon-5: A0A3Q8RQI8 [Di 2020]

References:
[Eychene 1989] Eychene, A.; Marx, M.; Dezelee, P.; Calothy, G. Complete nucleotide sequence of IC10, a retrovirus containing the Rmil oncogene transduced in chicken neuroretina cells infected with avian retrovirus RAV-1 (1989), Nucleic Acids Res., 17, 1250.
[Marx 1988] Marx, M.; Eychene, A.; Laugier, D.; Bechade, C.; Crisanti, P.; Dezelee, P.; Pessac, B.; Calothy, G. A novel oncogene related to c-mil is transduced in chicken neuroretina cells induced to proliferate by infection with an avian lymphomatosis virus (1988), EMBO J., 7, 3369-3373.
[Felder 1991] Felder, M.P.; Eychene, A.; Barnier, J.V.; Calogeraki, I.; Calothy, G.; Marx, M. Common mechanism of retrovirus activation and transduction of c-mil and c-Rmil in chicken neuroretina cells infected with Rous-associated virus type 1 (1991), J. Virol., 65, 3633-3640.
[Lawton 1989] Lawton, M.A.; Yamamoto, R.T.; Hanks, S.K.; Lamb, C.J. Molecular cloning of plant transcripts encoding protein kinase homologs (1989), Proc. Natl. Acad. Sci. USA, 86, 3140-3144.
[Howard 1989] Howard, S.T.; Smith, G.L. Two early vaccinia virus genes encode polypeptides related to protein kinases (1989), J. Gen. Virol., 70, 3187-3201.
[Smith 1991] Smith, G.L.; Chan, Y.S.; Howard, S.T. Nucleotide sequence of 42 kbp of vaccinia virus strain WR from near the right inverted terminal repeat (1991), J. Gen. Virol., 72, 1349-1376.
[Traktman 1989] Traktman, P.; Anderson, M.K.; Rempel, R.E. Vaccinia virus encodes an essential gene with strong homology to protein kinases (1989), J. Biol. Chem., 264, 21458-21461.
[Shchelkunov 1993] Shchelkunov, S.N.; Blinov, V.M.; Sandakhchiev, L.S. Genes of variola and vaccinia viruses necessary to overcome the host protective mechanisms (1993), FEBS Lett., 319, 80-83.
[Vomastek 1998] Vomastek, T.; Nadvornik, R.; Janecek, J.; Technikova, Z.; Weiser, J.; Branny, P. Characterisation of two putative protein Ser/Thr kinases from actinomycete Streptomyces granaticolor both endowed with different properties (1998), Eur. J. Biochem., 257, 55-61.
[Saskova 2007] Saskova, L.; Novakova, L.; Basler, M.; Branny, P. Eukaryotic-type serine/threonine protein kinase StkP is a global regulator of gene expression in Streptococcus pneumoniae (2007), J. Bacteriol., 189, 4168-4179.
[Shakir 2010] Shakir, S.; Bryant, K.; Larabee, J.; Hamm, E.; Lovchik, J.; Lyons, C.; Ballard, J. Regulatory interactions of a virulence-associated serine/threonine phosphatase-kinase pair in Bacillus anthracis (2010), J. Bacteriol., 192, 400-409.
[Sahu 2013] Sahu, A.; Koshinaka, K.; Sahu, M. Phosphatidylinositol 3-kinase is an upstream regulator of the phosphodiesterase 3B pathway of leptin signalling that may not involve activation of Akt in the rat hypothalamus (2013), J. Neuroendocrinol., 25, 168-179.
[Koyano 2015b] Koyano, T.; Barnouin, K.; Snijders, A.; Kume, K.; Hirata, D.; Toda, T. Casein kinase 1gamma acts as a molecular switch for cell polarization through phosphorylation of the polarity factor Tea1 in fission yeast (2015), Genes Cells, 20, 1046-1058 .
[Nakazawa 2019] Nakazawa, N.; Arakawa, O.; Ebe, M.; Yanagida, M. Casein kinase II-dependent phosphorylation of DNA topoisomerase II suppresses the effect of a catalytic topo II inhibitor, ICRF-193, in fission yeast (2019), J. Biol. Chem., 294, 3772-3782 .
[Li 2018] Li, P.; Xu, D.; Ma, T.; Wang, D.; Li, W.; He, J.; Ran, T.; Wang, W. Crystal structures of the kinase domain of PpkA, a key regulatory component of T6SS, reveal a general inhibitory mechanism (2018), Biochem. J., 475, 2209-2224 .
[Di 2020] Di, W.; Gasser, R.; He, L.; Li, F.; Liu, X.; Zhou, C.; Zhou, Y.; Fang, R.; Zhao, J.; Hu, M. A serine/threonine-specific protein kinase of Haemonchus contortus with a role in the development (2020), FASEB J., 34, 2075-2086 .
[Hassaninasab 2019] Hassaninasab, A.; Hsieh, L.; Su, W.; Han, G.; Carman, G. Yck1 casein kinase I regulates the activity and phosphorylation of Pah1 phosphatidate phosphatase from Saccharomyces cerevisiae (2019), J. Biol. Chem., 294, 18256-18268 .
[Nakedi 2018] Nakedi, K.; Calder, B.; Banerjee, M.; Giddey, A.; Nel, A.; Garnett, S.; Blackburn, J.; Soares, N. Identification of novel physiological substrates of Mycobacterium bovis BCG protein kinase G (PknG) by label-free quantitative phosphoproteomics (2018), Mol. Cell. Proteomics, 17, 1365-1377 .